Innate and adaptive immune responses to cell death
Innate and adaptive immune responses to cell death. Kenneth L. Rock, et al. Immunol Rev. ;243(1):191-205. PMC3170128, F5

There are two distinct mechanisms proposed as to how NLRP3 inflammasomes are activated by sterile particles. The first model suggests that after phagocytosis, the particles stimulate ROS from NADPH oxidase and/or mitochondria. The increased level of ROS in the cytosol is then sensed by thioredoxin (TRX) and causes its dissociation from thioredoxin-binding protein (TXNIP). The released TXNIP then binds and activates NLRP3 through interaction with LRR and NATCH domains of NLRP3. The second model also requires phagocytosis of the sterile particles. In this pathway phagosomes acidify and the drop in pH causes Cathepsin (Cat) activation. Through some unknown mechanism, some of the particulate-containing phagosomes rupture and release their contents into the cytosol. This vacuolar rupture is somehow sensed by NLRP3, possibly by binding a cleavage product of activated cathepsins or by the cathepsins cleaving NLRP3 in a way that activates it. NLRP3 associates with ASC and pro-Caspase 1 to form the inflammasome and cleaves the Caspase 1 zymogen into its active form. Active Caspase 1 then cleaves pro-IL-1β into active IL-1β. In most cases, the synthesis of pro-IL-1β is induced by “priming”, which requires the stimulation of pattern recognition receptors or cytokines to stimulate transcription of pro-IL-1β.

Candidate Homo sapiens genes, from OCR of the figure and alias matching: TXNIP, CAT, NLRP3, HMGB1
Candidate Mus musculus genes, from OCR of the figure and alias matching: Txnip, Cat, Nlrp3, Hmgb1
